Curated chemical-gene interactions, Comparative Toxicogenomics Database
Organism: Poeciliopsis lucida

Interactions in context:
- the compound inhibits the reaction [Tetrachlorodibenzodioxin binds to AHR2 protein] (PMID 12223220)

Compound: 1-methylphenanthrene (MeSH C041507)
